# References for The Huntington-interacting Protein 14 (HIP14) Family (TC 9.B.37)

and Quamme GA. (2010). Molecular identification of ancient and modern mammalian magnesium transporters. Am J Physiol Cell Physiol. 298(3):C407-29. 19940067
Ducker, C.E., E.M. Stettler, K.J. French, J.J. Upson, and C.D. Smith. (2004). Huntingtin interacting protein 14 is an oncogenic human protein: palmitoyl acyltransferase. Oncogene 23: 9230-9237. 15489887
Goytain, A., R.M. Hines, and G.A. Quamme. (2008). Huntingtin-interacting proteins, HIP14 and HIP14L, mediate dual functions, palmitoyl acyltransferase and Mg2+ transport. J. Biol. Chem. 283: 33365-33374. 18794299
Hines, R.M., R. Kang, A. Goytain, and G.A. Quamme. (2010). Golgi-specific DHHC zinc finger protein GODZ mediates membrane Ca2+ transport. J. Biol. Chem. 285: 4621-4628. 19955568
Ohyama, T., P. Verstreken, C.V. Ly, T. Rosenmund, A. Rajan, A.C. Tien, C. Haueter, K.L. Schulze, and H.J. Bellen. (2007). Huntingtin-interacting protein 14, a palmitoyl transferase required for exocytosis and targeting of CSP to synaptic vesicles. J. Cell Biol. 179: 1481-1496. 18158335
Stowers, R.S. and E.Y. Isacoff. (2007). Drosophila huntingtin-interacting protein 14 is a presynaptic protein required for photoreceptor synaptic transmission and expression of the palmitoylated proteins synaptosome-associated protein 25 and cysteine string protein. J. Neurosci. 27: 12874-12883. 18032660
Yanai, A., K. Huang, R. Kang, R.R. Singaraja, P. Arstikaitis, L. Gan, P.C. Orban, A. Mullard, C.M. Cowan, L.A. Raymond, R.C. Drisdel, W.N. Green, B. Ravikumar, D.C. Rubinsztein, A. El-Husseini, and M.R. Hayden. (2006). Palmitoylation of huntingtin by HIP14 is essential for its trafficking and function. Nat Neurosci 9: 824-831. 16699508